One subsystem of iETEC_1333, a genome-scale metabolic model of Escherichia coli ETEC H10407: 47 reactions and 25 genes.

reaction | equation | compartment | EC | gene rule | PMID
1,4-alpha-D-glucan transport via diffusion (extracellular to periplasm) irreversible | 1,4-alpha-D-glucan [extracellular space] → 1,4-alpha-D-glucan [periplasm] | several | 2.4.1.161 | ETEC_4291 | -
Adenosine transport via diffusion (extracellular to periplasm) | Adenosine [extracellular space] ⇌ Adenosine [periplasm] | several | - | ETEC_0464 | -
N-acetylneuraminate transport via diffusion (extracellular to periplasm) | N-Acetylneuraminate [extracellular space] ⇌ N-Acetylneuraminate [periplasm] | several | - | ETEC_4623 or ETEC_0997 or ETEC_2349 | -
Adenosylcobalimin transport via ton system (extermal) | Adenosylcobalamin [extracellular space] + H+ [periplasm] → Adenosylcobalamin [periplasm] + H+ [cytosol] | several | - | ETEC_4234 and (ETEC_1354 and ETEC_3278 and ETEC_3279) | -
Aerobactin secretion (to extracellular) | Aerobactin minus Fe3 [periplasm] + H+ [periplasm] → Aerobactin minus Fe3 [extracellular space] + H+ [cytosol] | several | - | - | -
Aerobactin transport via ton system (extracellular) | Aerobactin [extracellular space] + H+ [periplasm] → Aerobactin [periplasm] + H+ [cytosol] | several | - | - | -
Coprogen transport via ton system (extracellular) | Coprogen [extracellular space] + H+ [periplasm] → Coprogen [periplasm] + H+ [cytosol] | several | - | ETEC_1167 and (ETEC_1354 and ETEC_3278 and ETEC_3279) | -
Copper transport out via proton antiport | Cu+ [cytosol] + H+ [extracellular space] → Cu+ [extracellular space] + H+ [cytosol] | several | - | ETEC_0600 and ETEC_0601 and ETEC_0602 and ETEC_0603 | -
Chloramphenicol transport via TolC system | Chloramphenicol [periplasm] + H+ [periplasm] → Chloramphenicol [extracellular space] + H+ [cytosol] | several | - | ETEC_0515 and ETEC_2574 and ETEC_3307 | -
Fatty acid (dodecanoate) transport via facilitated irreversible diffusion (extracellular to periplasm) | Dodecanoate (n-C12:0) [extracellular space] → Dodecanoate (n-C12:0) [periplasm] | several | - | ETEC_2479 | -
Deoxyadenosine transport via diffusion (extracellular to periplasm) | Deoxyadenosine [extracellular space] ⇌ Deoxyadenosine [periplasm] | several | - | ETEC_0464 | -
Cobinamide transport via ton system (extermal) | Cobinamide [extracellular space] + H+ [periplasm] → Cobinamide [periplasm] + H+ [cytosol] | several | - | ETEC_4234 and (ETEC_1354 and ETEC_3278 and ETEC_3279) | -
Deoxycytidine transport via diffusion (extracellular to periplasm) | Deoxycytidine [extracellular space] ⇌ Deoxycytidine [periplasm] | several | - | ETEC_0464 | -
Doxorubicin transport via TolC system | Doxorubicin [periplasm] + H+ [periplasm] → Doxorubicin [extracellular space] + H+ [cytosol] | several | - | ETEC_0515 and ETEC_2574 and ETEC_3307 | -
Cob(1)alamin transport via ton system (extermal) | Cob(I)alamin [extracellular space] + H+ [periplasm] → Cob(I)alamin [periplasm] + H+ [cytosol] | several | - | ETEC_4234 and (ETEC_1354 and ETEC_3278 and ETEC_3279) | -
Deoxyuridine transport via diffusion (extracellular to periplasm) | Deoxyuridine [extracellular space] ⇌ Deoxyuridine [periplasm] | several | - | ETEC_0464 | -
Fusidic acid transport via TolC system | Fusidic acid [periplasm] + H+ [periplasm] → Fusidic acid [extracellular space] + H+ [cytosol] | several | - | ETEC_0515 and ETEC_2574 and ETEC_3307 | -
Fe-enterobactin transport via ton system (extracellular) | Fe-enterobactin [extracellular space] + H+ [periplasm] → Fe-enterobactin [periplasm] + H+ [cytosol] | several | - | ETEC_0613 and (ETEC_1354 and ETEC_3278 and ETEC_3279) | -
Ferric-dicitrate transport via ton system (extracellular) | Fe(III)dicitrate [extracellular space] + H+ [periplasm] → Fe(III)dicitrate [periplasm] + H+ [cytosol] | several | - | ETEC_3162 and (ETEC_1354 and ETEC_3278 and ETEC_3279) | -
Ferric 2,3-dihydroxybenzoylserine transport via ton system (extracellular) | Ferric 2,3-dihydroxybenzoylserine [extracellular space] + H+ [periplasm] → Ferric 2,3-dihydroxybenzoylserine [periplasm] + H+ [cytosol] | several | - | (ETEC_0872 and (ETEC_1354 and ETEC_3278 and ETEC_3279)) or (ETEC_2290 and (ETEC_1354 and ETEC_3278 and ETEC_3279)) | -
Fe(III)hydroxamine transport via ton system (extracellular) | Fe(III)hydroxamate [extracellular space] + H+ [periplasm] → Fe(III)hydroxamate [periplasm] + H+ [cytosol] | several | - | ETEC_0146 and (ETEC_1354 and ETEC_3278 and ETEC_3279) | -
Ferrichrome transport via ton system (extracellular) | Ferrichrome [extracellular space] + H+ [periplasm] → Ferrichrome [periplasm] + H+ [cytosol] | several | - | ETEC_0146 and (ETEC_1354 and ETEC_3278 and ETEC_3279) | -
Ferroxamine transport via ton system (extracellular) | Generic ferrioxamine-Fe-III [extracellular space] + H+ [periplasm] → Generic ferrioxamine-Fe-III [periplasm] + H+ [cytosol] | several | - | ETEC_0146 and (ETEC_1354 and ETEC_3278 and ETEC_3279) | -
Glucose transport via diffusion (extracellular to periplasm) | D-Glucose [extracellular space] → D-Glucose [periplasm] | several | - | ETEC_4291 | -
Hexadecanoate transport via facilitated irreversible diffusion (extracellular to periplasm) | Hexadecanoate (n-C16:0) [extracellular space] → Hexadecanoate (n-C16:0) [periplasm] | several | - | ETEC_2479 | -
Hexadecenoate transport via facilitated irreversible diffusion (extracellular to periplasm) | Hexadecenoate (n-C16:1) [extracellular space] → Hexadecenoate (n-C16:1) [periplasm] | several | - | ETEC_2479 | -
Guanine transport via diffusion (extracellular to periplasm) | Guanine [extracellular space] ⇌ Guanine [periplasm] | several | - | ETEC_0464 | -
Inosine transport via diffusion (extracellular to periplasm) | Inosine [extracellular space] ⇌ Inosine [periplasm] | several | - | ETEC_0464 | -
Maltohexaose transport via diffusion (extracellular to periplasm) irreversible | Maltohexaose [extracellular space] → Maltohexaose [periplasm] | several | - | ETEC_4291 | -
Minocycline transport via TolC system | H+ [periplasm] + Minocycline [periplasm] → H+ [cytosol] + Minocycline [extracellular space] | several | - | ETEC_0515 and ETEC_2574 and ETEC_3307 | -
Myo-inositol phosphate transport via diffusion (extracellular to periplasm) | Myo-Inositol hexakisphosphate [extracellular space] → Myo-Inositol hexakisphosphate [periplasm] | several | - | - | -
MaltopentaoseMaltotriose transport via diffusion (extracellular to periplasm) irreversible | Maltopentaose [extracellular space] → Maltopentaose [periplasm] | several | - | ETEC_4291 | -
Maltotriose transport via diffusion (extracellular to periplasm) irreversible | Maltotriose [extracellular space] → Maltotriose [periplasm] | several | - | ETEC_4291 | -
MaltotetraoseMaltotriose transport via diffusion (extracellular to periplasm) irreversible | Maltotetraose [extracellular space] → Maltotetraose [periplasm] | several | - | ETEC_4291 | -
MaltoseMaltotriose transport via diffusion (extracellular to periplasm) irreversible | Maltose [extracellular space] → Maltose [periplasm] | several | - | ETEC_4291 | -
Octadecanoate transport via facilitated irreversible diffusion (extracellular to periplasm) | Octadecanoate (n-C18:0) [extracellular space] → Octadecanoate (n-C18:0) [periplasm] | several | - | ETEC_2479 | -
Octadecenoate (n-C18:1) transport via facilitated irreversible diffusion (extracellular to periplasm) | Octadecenoate (n-C18:1) [extracellular space] → Octadecenoate (n-C18:1) [periplasm] | several | - | ETEC_2479 | -
Protoheme transport irreversible out via diffusion (periplasm to extracellular) | Protoheme [periplasm] → Protoheme [extracellular space] | several | - | - | -
Tetradecanoate transport via facilitated irreversible diffusion (extracellular to periplasm) | Tetradecanoate (n-C14:0) [extracellular space] → Tetradecanoate (n-C14:0) [periplasm] | several | - | ETEC_2479 | -
Tetradecenoate transport via facilitated irreversible diffusion (extracellular to periplasm) | Tetradecenoate (n-C14:1) [extracellular space] → Tetradecenoate (n-C14:1) [periplasm] | several | - | ETEC_2479 | -
Tetracycline transport via TolC system | H+ [periplasm] + Tetracycline [periplasm] → H+ [cytosol] + Tetracycline [extracellular space] | several | - | ETEC_0515 and ETEC_2574 and ETEC_3307 | -
Uridine transport via diffusion (extracellular to periplasm) | Uridine [extracellular space] ⇌ Uridine [periplasm] | several | - | ETEC_0464 | -
4-hydroxyphenylacetate transport via diffusion (extracellular to periplasm) | 4-Hydroxyphenylacetate [extracellular space] ⇌ 4-Hydroxyphenylacetate [periplasm] | several | - | ETEC_0264 or ETEC_0997 or ETEC_1451 or ETEC_2349 | -
Novobiocin transport via diffusion (extracellular to periplasm) | Novobiocin [extracellular space] ⇌ Novobiocin [periplasm] | several | - | none (spontaneous) | -
Novobiocin transport via TolC system | H+ [periplasm] + Novobiocin [periplasm] → H+ [cytosol] + Novobiocin [extracellular space] | several | - | ETEC_0515 and ETEC_2574 and ETEC_3307 | -
Rifampin transport via diffusion (extracellular to periplasm) | Rifampin [extracellular space] ⇌ Rifampin [periplasm] | several | - | none (spontaneous) | -
Rifampin transport via TolC system | H+ [periplasm] + Rifampin [periplasm] → H+ [cytosol] + Rifampin [extracellular space] | several | - | ETEC_0515 and ETEC_2574 and ETEC_3307 | -

Genes: ETEC_4291, ETEC_0464, ETEC_4623, ETEC_0997, ETEC_2349, ETEC_4234, ETEC_1354, ETEC_3278, ETEC_3279, ETEC_1167, ETEC_0600, ETEC_0601, ETEC_0602, ETEC_0603, ETEC_0515, ETEC_2574, ETEC_3307, ETEC_2479, ETEC_0613, ETEC_3162, ETEC_0872, ETEC_2290, ETEC_0146, ETEC_0264, ETEC_1451

Subsystem: Transport, Outer Membrane